A drug

[Properties]
Formula: C27H42O3
Exact mass: 414.3134
Mol weight: 414.62

[Efficacy]
Anabolic, Androgen receptor agonist

[Targets]
NR3C4 (AR)

[Class]
Hormonal agent
DG01590  Androgen receptor agonist
DG01605  Anabolic steroid

This drug is Methenolone enanthate (USAN).
KEGG drug D01301
Also called: Metenolone enanthate (JP18); Primobolan depot (TN)

[Classification]
Anatomical Therapeutic Chemical (ATC) classification > A ALIMENTARY TRACT AND METABOLISM > A14 ANABOLIC AGENTS FOR SYSTEMIC USE > A14A ANABOLIC STEROIDS > A14AA Androstan derivatives > A14AA04 Metenolone
Drug groups > Hormonal agent > DG01590  Androgen receptor agonist > DG01605  Anabolic steroid > DG00140  Metenolone
Target-based classification of drugs > Nuclear receptors > Estrogen like receptors > 3-Ketosteroid receptor > NR3C4 (AR)
Drugs listed in the Japanese Pharmacopoeia > Chemicals

[Comment]
Androstan derivative
ATC code: A14AA04
Chemical structure group: DG00140
Product (DG00140): D01375<JP>

[Cross-references]
CAS: 303-42-4
PubChem: 7848364
ChEBI: 31826
LigandBox: D01301
NIKKAJI: J5.489E
